VEGFR3 gene expression by TNFSF15 in lymphatic endothelial cells
Counterbalance: modulation of VEGF/VEGFR activities by TNFSF15. Gui-Li Yang, et al. Signal Transduct Target Ther. 2018;3:21. PMC6085396, F3

Promotion of VEGFR3 gene expression by TNFSF15 in lymphatic endothelial cells. TNFSF15 interaction with DR3 in LEC leads to activation of the NF-κB signaling pathway and upregulation of VEGFR3 gene expression, facilitating VEGF-C/D-driven, VEGFR3-mediated LEC proliferation, migration, and lymphangiogenesis

Automatic matches of the figure's words to Homo sapiens gene names (unchecked): FLT4, VEGFC, TNFSF15, VEGFD, TNFRSF25
